Ortholog: similar to spore coat protein
KEGG ortholog K06439
Symbol: yraD

Functional classification:
  KEGG Orthology (KO) > Not Included in Pathway or Brite > Unclassified: signaling and cellular processes > Cell growth

Genes in model organisms:
  Bacillus subtilis subsp. subtilis 168: yraD

Cross-references:
  COG: COG5577
